Relations of Homo sapiens TDP2 in Comparative Toxicogenomics Database, through Pathway Commons

TDP2 is affected by aflatoxin B1 [PMID 27153756]; benzene [PMID 20036648]; benzo[a]pyrene [PMID 20064835]; beta-naphthoflavone [PMID 19737606]; bisphenol A [PMID 25181051, 29275510]; cadmium atom [PMID 23369406]; caffeine [PMID 35688186]; cisplatin [PMID 30871063]; cyclosporin A [PMID 27989131]; dicrotophos [PMID 28302478]; doxorubicin [PMID 29803840]; hydrogen peroxide [PMID 20044591]; quercetin [PMID 21632981]; valproic acid [PMID 25979313, 29154799].